Automatic matches of the figure's words to Homo sapiens gene names (unchecked): SLC7A11, KEAP1, BAP1, IREB2, PHKG2, CISD1, BECN1, EGLN1, MT1G, CDO1, KLHL27, VDAC2, VDAC3, GPX4, LOX

Caption: The regulatory network of ferroptosis. PHKG2, IREB2, and CISD1 play an important role in ferroptosis by their function in iron metabolism balance. The phosphorylation of HSP27 induces ferroptosis resistance through blocking cytoskeleton-mediated iron absorption. EGLN1 can upregulate LSH expression by limiting HIF 1α. LSH inhibits ferroptosis by affecting metabolism-associated genes including SCD1, GLUT1, and FADS2. Also, protein kinase C-mediated HSPB1 is a negative regulator of ferroptosis by inhibiting ROS production and reducing iron uptake. The p62-Keap1-Nrf2 pathway plays a vital role against ferroptosis by regulating Nrf2-targeted genes HO-1, FTH1, and NQO1. AMPK-mediated BECN1 phosphorylation and BAP1 directly represses system xc- activity, leading to the elevated ROS level and ferroptosis. MUC1-C binding with CD44v promotes the stability of system xc-. The inhibition of CDO1 restores the levels of GSH and increases ROS. Methionine can be converted to S-adenosylhomocysteine and Cys through the sulfur transfer pathway, which is essential for GPX4 biosynthesis. IPP and CoQ10 are the important products of the MVA pathway, which promotes GPX4 synthesis. FIN56 treatment also reduces CoQ10 by modulating SQS. VDAC2/3 and CARS are positive regulators of ferroptosis. ROS accumulation requires the activation of PUFAs by ACSL4 and LPCAT3. And LOX directly catalyzes the peroxidation of phospholipid PUFAs
Paper: Ferroptosis, a new form of cell death: opportunities and challenges in cancer. Yanhua Mou, et al. J Hematol Oncol. 2019;12:34. PMC6441206, F3
Pathway figure: Regulatory network of ferroptosis
